LINC01166 (Homo sapiens): relations recorded in Comparative Toxicogenomics Database

LINC01166 is affected by benzo[a]pyrene [PMID 30157460]; benzo[e]pyrene [PMID 30157460]; methapyrilene [PMID 30157460]; propofol [PMID 35238236].